indol-3-yl pyruvic acid
organism not stated, Comparative Toxicogenomics Database, MeSH C008122

Indol-3-yl pyruvic acid results in increased activity of protein:
- AHR (PMID 19860415)

Interactions in context:
- [[DAO protein results in increased chemical synthesis of indol-3-yl pyruvic acid] results in increased chemical synthesis of [1,3-di(1H-indol-3-yl)propan-2-one co-treated with 1-(1H-indol-3-yl)-3-(3H-indol-3-ylidene)propan-2-one]] which results in increased activity of AHR protein (PMID 19860415)
- DAO protein results in increased chemical synthesis of indol-3-yl pyruvic acid (PMID 19860415)
- [DAO protein results in increased chemical synthesis of indol-3-yl pyruvic acid] which results in increased chemical synthesis of 1-(1H-indol-3-yl)-3-(3H-indol-3-ylidene)propan-2-one (PMID 19860415)
- [DAO protein results in increased chemical synthesis of indol-3-yl pyruvic acid] which results in increased chemical synthesis of 1,3-di(1H-indol-3-yl)propan-2-one (PMID 19860415)
